Fumarate exchange in an organism that the file does not name
Subsystem of OptFlux repository model iAK692, a genome-scale metabolic model of an organism that the file does not name. It holds 2 reactions.

1. Fumarate transport via diffusion (extracellular to periplasm)
   fumarate [cytosol] ⇌ fumarate [extra_organism] Closed in the default model.

Boundary reactions, extra_organism, closed by default: fumarate.